The Gp27/5 T4-baseplate (T4-BP) Family (TC 1.K.1)

Transporter Classification Database family. Class 1: Channels/Pores; subclass 1.K: .

The contractile tail of bacteriophage T4 is a molecular machine that facilitates very high viral infection efficiency. Its major component is a tail sheath, which contracts during infection to less than half of its initial length. The sheath consists of 138 copies of the tail sheath protein, gene product (gp) 18, which surrounds the central non-contractile tail tube. Contraction of the sheath drives the tail tube through the outer membrane, creating a channel for viral genome delivery. A crystal structure of about three quarters of gp18 has been determined and was fitted into cryo-electron microscopy reconstructions of the tail sheath before and after contraction (Aksyuk et al. 2009). It was shown that during contraction, gp18 subunits slide over each other with no apparent change in their structure. Gp27/Gp5 make up the baseplate ''''tail spike'''' which penetrates the membrane of E. coli and allows passage of DNA into the cell (Pukatzki et al. 2007). The tail complex of T4 resembles the type VI protein secretion systems (TC# 3.A.23) of enteric bacteria (Shneider et al. 2013). Tail contraction is triggered by structural changes in the baseplate, as suggested by the observation that intermediates have remodeled baseplates and extended tails. After contraction, the tail tube penetrates the host cell periplasm and pauses while it degrades the peptidoglycan layer. Penetration into the host cytoplasm is accompanied by a dramatic local outward curvature of the cytoplasmic membrane as it fuses with the phage tail tip. The baseplate hub protein gp27 and/or the ejected tape measure protein gp29 may form the transmembrane channel for viral DNA passage into the cell cytoplasm (Hu et al. 2015).